Pyridoxine 5'-phosphate biosynthesis in Psychrobacter cryohalolentis (strain ATCC BAA-1226 / DSM 17306 / VKM B-2378 / K5)

Class: Cofactor biosynthesis

Sub-pathway: pyridoxine 5'-phosphate from D-erythrose 4-phosphate
Step 2 of 5: Erythronate-4-phosphate dehydrogenase, gene pdxB (Pcryo_0298), UniProt Q1QE21, EC 1.1.1.290
  4-phospho-D-erythronate + NAD(+) = (R)-3-hydroxy-2-oxo-4-phosphooxybutanoate + NADH + H(+) [RHEA:18829]
  Location: Cytoplasm
  Evidence for the pathway: by sequence model
Step 5 of 5: Pyridoxine 5'-phosphate synthase, gene pdxJ (Pcryo_0370), UniProt Q1QDV0, EC 2.6.99.2
  3-amino-2-oxopropyl phosphate + 1-deoxy-D-xylulose 5-phosphate = pyridoxine 5'-phosphate + phosphate + 2 H2O + H(+) [RHEA:15265]
  Location: Cytoplasm
  Function: Catalyzes the complicated ring closure reaction between the two acyclic compounds 1-deoxy-D-xylulose-5-phosphate (DXP) and 3-amino-2-oxopropyl phosphate (1-amino-acetone-3-phosphate or AAP) to form pyridoxine 5'-phosphate (PNP) and inorganic phosphate.
  Evidence for the pathway: by sequence model
